Asparagine-linked glycosylation pathway
N-Linked Protein Glycosylation in the Endoplasmic Reticulum. Jörg Breitling, et al. Cold Spring Harb Perspect Biol. 2013 Aug;5(8):a013359. PMC3721281, Figure 2

The asparagine-linked glycosylation pathway. The biosynthesis of lipid-linked oligosaccharide (LLO) is catalyzed by a series of glycosyltransferases encoded by asparagine-linked glycosylation (ALG) genes. The buildup of the glycan is initiated at the cytoplasmic leaflet of the ER membrane by the addition of N-acetylglucosamine (GlcNAc)-phosphate to dolichol-phosphate (Dol-P) from nucleotide-activated UDP-GlcNAc. After the addition of a second GlcNAc residue to Dol-PP-GlcNAc, five mannoses (Man) are attached from GDP-Man to the LLO. After translocation into the ER lumen, four additional Man from Dol-P-Man and three glucoses are added from Dol-P-Glc. The oligosaccharide is then transferred en bloc to asparagine side chains of nascent polypeptides by the oligosaccharyltransferase (OST). The synthesis of dolichol and dolichol-bound monosaccharide precursors as well as proposed models for dolichol recycling are discussed in detail in the text.

Automatic matches of the figure's words to Homo sapiens gene names (unchecked): ALG13, DPM1, ALG5, ALG1, GPI, ALG3, ALG6, ALG10, RFT1
